Pattern diagram of the carotenoid synthesis pathway in ‘ZT00091’
Exploring the Metabolic Pathways of Melon (Cucumis melo L.) Yellow Leaf Mutants via Metabolomics. Fan Zhang, et al. Plants (Basel). 2025 Aug;14(15). PMC12348814, F9

Pattern diagram of the carotenoid synthesis pathway in ‘ZT00091’. Note: red represents upregulation of the gene, green represents downregulation of the gene

Candidate Homo sapiens genes, from OCR of the figure and alias matching: GGPS1
